Pathway figure: Cartoons of PAR1 activation by thrombin in the membrane lipid-rafts of endothelial cells when EPCR is free or occupied by its natural ligand
Paper: Protease-activated Receptor Signaling by Coagulation Proteases in Endothelial Cells. Alireza R. Rezaie. Thromb Haemost. ;112(5):876-882. PMC4218909, F2
Candidate Homo sapiens genes, from OCR of the figure and alias matching: RHOA, RAC1, PC, CAV1
Candidate Mus musculus genes, from OCR of the figure and alias matching: Par1, Rhoa, Rac1, pc

Caption: Cartoons of PAR1 activation by thrombin in the membrane lipid-rafts of endothelial cells when EPCR is free or occupied by its natural ligand. (A) EPCR interacts with caveolin-1 (Cav-1) within lipid-rafts of endothelial cells when it is not occupied by the Gla-domain of protein C. Under these conditions, thrombin cleavage of PAR1 activates RhoA, up-regulates the NF-κB pathway and elicits disruptive signaling responses through activation of G12/13 and/or Gq proteins. (B) The occupancy of EPCR by protein C leads to dissociation of EPCR from caveolin-1 and a switch in the PAR1-dependent specificity of thrombin signaling, presumably through β-arrestin2 biased signaling and S1P1 transactivation mechanisms as observed with APC signaling.
